CTP biosynthesis via salvage pathway in Chloroflexus aurantiacus (strain ATCC 29366 / DSM 635 / J-10-fl)

Class: Pyrimidine metabolism

Sub-pathway: CTP from cytidine
Step 1 of 3: Uridine kinase, gene udk (Caur_1702), UniProt A9WCC8, EC 2.7.1.48
  uridine + ATP = UMP + ADP + H(+) [RHEA:16825]
  cytidine + ATP = CMP + ADP + H(+) [RHEA:24674]
  Location: Cytoplasm
  Evidence for the pathway: by sequence model
